STAT1-IRF3/NFKB pathway
cGAS–STING: From immunology and oncology view. Xiangxiang Liu, et al. Chin Med J (Engl). 2025 Nov 10;138(23). PMC12700745, F4

STAT1-IRF3/NF-κB pathway. The cGAS–STING signaling pathway activates the NF-κB pathway, followed by IFN-β, further activating the JAK-STAT signaling pathway, further releasing inflammatory factors, such as CXCL10, IL-10, and IL-1α. cGAS: Cyclic GMP-AMP synthase; CXCL-10: C-X-C Motif Chemokine Ligand 10; IFN-β: Interferon β; IFNAR: Interferon Alpha and Beta Receptor; IL-1α: Interleukin-1α; IL-10: Interleukin-10; IRF3: Interferon regulatory factor 3; JAK: Janus kinase; STAT: Signal transducer and activator of transcription; STING: Stimulator of interferon genes; TBK1: TANK-binding kinase 1

Candidate Homo sapiens genes, from OCR of the figure and alias matching: TBK1, IRF3, STAT1, STAT2, CXCL10
